Organism: Aspergillus fischeri (strain ATCC 1020 / DSM 3700 / CBS 544.65 / FGSC A1164 / JCM 1740 / NRRL 181 / WB 181) (Neosartorya fischeri)

Member: Cytoplasmic tRNA 2-thiolation protein 2, gene ncs2, UniProt A1DDV3
  Location: Cytoplasm
  Function: Plays a central role in 2-thiolation of mcm(5)S(2)U at tRNA wobble positions of tRNA(Lys), tRNA(Glu) and tRNA(Gln). May act by forming a heterodimer with ncs6 that ligates sulfur from thiocarboxylated urm1 onto the uridine of tRNAs at wobble position. Prior mcm(5) tRNA modification by the elongator complex is required for 2-thiolation. May also be involved in protein urmylation.
  Evidence for the pathway: by sequence model
Member: Adenylyltransferase and sulfurtransferase uba4, gene uba4, UniProt A1DED8, EC 2.7.7.80, 2.8.1.11
  [molybdopterin-synthase sulfur-carrier protein]-C-terminal Gly-Gly + ATP + H(+) = [molybdopterin-synthase sulfur-carrier protein]-C-terminal Gly-Gly-AMP + diphosphate [RHEA:43616]
  [molybdopterin-synthase sulfur-carrier protein]-C-terminal Gly-Gly-AMP + S-sulfanyl-L-cysteinyl-[cysteine desulfurase] + AH2 = [molybdopterin-synthase sulfur-carrier protein]-C-terminal-Gly-aminoethanethioate + L-cysteinyl-[cysteine desulfurase] + A + AMP + 2 H(+) [RHEA:48612]
  Cofactors: Zn(2+)
  Location: Cytoplasm, cytosol
  Evidence for the pathway: by sequence model

Pathway: 5-methoxycarbonylmethyl-2-thiouridine-tRNA biosynthesis (trna modification) in Aspergillus fischeri (strain ATCC 1020 / DSM 3700 / CBS 544.65 / FGSC A1164 / JCM 1740 / NRRL 181 / WB 181) (Neosartorya fischeri).
